Reaction: Glycine cleavage system H (MNXM1089644) + Enzyme N6-(dihydrolipoyl)lysine (MNXM731216) = Lipoyl-carrier protein E2 (MNXM1089645) + Dihydrolipoylprotein (MNXM731215)
Not balanced or not checked.
Compounds:
- Glycine cleavage system H (MNXM1089644; keggC:C22157), H5N*, charge 0, SMILES [H]N([H])[*]([H])([H])[H]
- Enzyme N6-(dihydrolipoyl)lysine (MNXM731216; keggC:C15973), C8H16NOS2*, charge 0, SMILES [*]NC(=O)CCCC[C@@H](S)CCS
- Lipoyl-carrier protein E2 (MNXM1089645; keggC:C22158), H5N*, charge 0, SMILES [H]N([H])[*]([H])([H])[H]
- Dihydrolipoylprotein (MNXM731215; keggC:C02972), C8H16NOS2*, charge 0, SMILES [*]NC(=O)CCCC[C@@H](S)CCS

The same reaction in each source database:
- KEGG: Dihydrolipoylprotein + Lipoyl-carrier protein E2 <=> Glycine cleavage system H + Enzyme N6-(dihydrolipoyl)lysine

Names: [glycine cleavage system H]-N6-[(R)-dihydrolipoyl]-L-lysine:[lipoyl-carrier protein E2]-L-lysine dihydrolipoyltransferase

Source identifiers: KEGG R12432
MetaNetX MNXR163840
